ZNF12: pathway-derived functional interactions
Reactome functional interaction network. Organism: Homo sapiens.

- ZNF12 is acted on by [expression control] NRF1.